Transport, periplasmatic in an organism that the file does not name
Subsystem of OptFlux repository model Nmb_iTM560, a genome-scale metabolic model of an organism that the file does not name. It holds 11 reactions and 12 genes.
The model file names no subsystems; reactions are grouped by the subsystem or pathway that their identifiers have in BiGG, VMH, KEGG or MetaCyc, so a group may be only a fragment of its pathway.

1. CITt2pp
   Citrate [periplasm] + H+ [periplasm] → Citrate [cytosol] + H+ [cytosol]
   Genes: NMB1794

2. Cuabcpp
   cu2 [periplasm] + ATP C10H12N5O13P3 [cytosol] + H2O [cytosol] → cu2 [cytosol] + ADP C10H12N5O10P2 [cytosol] + Phosphate [cytosol] + H+ [cytosol]
   Genes: NMB0578 and NMB0579 and Orphan

3. FORtpp
   Formate [periplasm] + Oxalate [cytosol] ⇌ Formate [cytosol] + Oxalate [periplasm]
   Genes: NMB1362

4. GLUt2pp
   L-Glutamate [periplasm] + Sodium [periplasm] → L-Glutamate [cytosol] + Sodium [cytosol]
   Genes: NMB0085 or NMB0792 or NMB2133

5. HISt2pp
   L-Histidine [periplasm] + Sodium [periplasm] ⇌ L-Histidine [cytosol] + Sodium [cytosol]
   Genes: NMB2133

6. ILEt2pp
   L-Isoleucine [cytosol] + H+ [periplasm] → L-Isoleucine [periplasm] + H+ [cytosol]
   Genes: NMB0892

7. MALTtex
   Maltose C12H22O11 [extracellular space] ⇌ Maltose C12H22O11 [periplasm]
   Genes: NMB1429 or NMB2039

8. METt2pp
   L-Methionine [periplasm] + Sodium [periplasm] ⇌ L-Methionine [cytosol] + Sodium [cytosol]
   Genes: NMB2133

9. PHEt2pp
   L-Phenylalanine [periplasm] + Sodium [periplasm] ⇌ L-Phenylalanine [cytosol] + Sodium [cytosol]
   Genes: NMB2133

10. URAt2rpp
   Xanthine [periplasm] + Uracil [periplasm] ⇌ Xanthine [cytosol] + Uracil [cytosol]
   Genes: NMB0930

11. VALt2pp
   L-Valine [cytosol] + H+ [periplasm] → L-Valine [periplasm] + H+ [cytosol]
   Genes: NMB0892

Genes: NMB1794, NMB0578, NMB0579, Orphan, NMB1362, NMB0085, NMB0792, NMB2133, NMB0892, NMB1429, NMB2039, NMB0930